Propanoate metabolism in Acinetobacter baumannii AB5075
Subsystem of Curated model of A. baumannii AB5075 (BioModels MODEL2406250009), a genome-scale metabolic model of Acinetobacter baumannii AB5075. It holds 15 reactions and 26 genes.
The model assigns no subsystems; reactions are grouped by the KEGG pathway of their KEGG reaction, so a group may be only a fragment of its pathway.

- Dihydroxyacetone phosphate => Methylglyoxal + Phosphate in the cytosol. Methylglyoxal synthase (EC 4.2.3.3), encoded by ABUW_0914 (can also be spontaneous).
- H+ + Methylglyoxal + NADPH => Acetol + NADP+ in the cytosol. Aldose reductase (methylglyoxal) (EC 1.1.1.-), encoded by ABUW_0042 or ABUW_2742.
- CoA + NAD+ + (S)-Methylmalonate semialdehyde => CO2 + NADH + Propanoyl-CoA in the cytosol. (S)-Methylmalonate semialdehyde:NAD+ oxidoreductase (CoA-propanoylating) (EC 1.2.1.27), encoded by ABUW_1464 or ABUW_3783.
- H2O + Oxaloacetate + Propanoyl-CoA => 2-Methylcitrate + CoA + H+ in the cytosol. 2-methylcitrate synthase (EC 2.3.3.5), encoded by ABUW_3807.
- 2-Methylcitrate => Cis-2-Methylaconitate + H2O in the cytosol. 2-methylcitrate dehydratase (EC 4.2.1.79), no gene assigned.
- Cis-2-Methylaconitate + H2O <=> Methylisocitrate in the cytosol. 2-methylisocitrate dehydratase (EC 4.2.1.99), encoded by ABUW_1593 or ABUW_3806.
- Methylisocitrate <=> Pyruvate + Succinate in the cytosol. Methylisocitrate lyase (EC 4.1.3.30), encoded by ABUW_3808.
- ATP + CoA + Succinate <=> ADP + Phosphate + Succinyl-CoA in the cytosol. Succinyl-CoA synthetase (ADP-forming) (EC 6.2.1.5), encoded by ABUW_0876 or (ABUW_0875 and ABUW_0876).
- Succinyl-CoA => (R)-Methylmalonyl-CoA in the cytosol. Methylmalonyl-CoA mutase (EC 5.4.99.2), encoded by ABUW_3213.
- (R)-Methylmalonyl-CoA <=> (S)-Methylmalonyl-CoA in the cytosol. Methylmalonyl-CoA epimerase (EC 5.1.99.1), encoded by ABUW_0640.
- ATP + Bicarbonate + Propanoyl-CoA => ADP + H+ + (S)-Methylmalonyl-CoA + Phosphate in the cytosol. Propionyl-CoA carboxylase (EC 6.4.1.3), encoded by ABUW_2453 or ABUW_0486 or (ABUW_0486 and ABUW_2603).
- Phosphate + Propanoyl-CoA => CoA + Propanoyl phosphate in the cytosol. Phosphate acetyltransferase (EC 2.3.1.8, 2.3.1.222), encoded by ABUW_3396.
- 2 Acetyl-CoA <=> Acetoacetyl-CoA + CoA in the cytosol. Acetyl-CoA C-acetyltransferase (EC 2.3.1.9), encoded by ABUW_1872 or ABUW_0647 or ABUW_0638 or ABUW_1674 or ABUW_3573.
- Acetoacetyl-CoA + CoA => 2 Acetyl-CoA in the cytosol. 3-ketoacyl-CoA thiolase (EC 2.3.1.9), encoded by ABUW_1674 or ABUW_0647 or ABUW_3573.
- Acetyl-CoA + ATP + Bicarbonate => ADP + H+ + Malonyl-CoA + Phosphate in the cytosol. Acetyl-CoA carboxylase (EC 6.4.1.2), encoded by (ABUW_1697 and ABUW_1696 and ABUW_3274) or ABUW_3274 or (ABUW_1696 and ABUW_0623 and ABUW_3274) or (ABUW_1697 and ABUW_0623 and ABUW_1696 and ABUW_3274).

Genes: ABUW_1872, ABUW_0647, ABUW_0638, ABUW_1674, ABUW_3573, ABUW_1697, ABUW_1696, ABUW_3274, ABUW_0623, ABUW_0042, ABUW_2742, ABUW_3808, ABUW_3807, ABUW_0914, ABUW_1593, ABUW_3806, ABUW_0640, ABUW_3213, ABUW_1464, ABUW_3783, ABUW_2453, ABUW_0486, ABUW_2603, ABUW_3396, ABUW_0876, ABUW_0875